MNXR170293: reaction in the MetaNetX namespace

Reaction: 1,2-dihexanoyl-sn-glycero-3-phosphocholine + 1,2-diheptanoyl-sn-glycero-3-phosphocholine = 1-hexanoyl-2-heptanoyl-sn-glycero-3-phosphocholine + 1-heptanoyl-2-hexanoyl-sn-glycero-3-phosphocholine
Mass and charge balanced.

The same reaction in each source database:
- Rhea 54484: 1,2-dihexanoyl-sn-glycero-3-phosphocholine + 1,2-diheptanoyl-sn-glycero-3-phosphocholine = 1-heptanoyl-2-hexanoyl-sn-glycero-3-phosphocholine + 1-hexanoyl-2-heptanoyl-sn-glycero-3-phosphocholine
